Relations of Homo sapiens CDH5 in PhosphoSitePlus, through Pathway Commons

CDH5 has its phosphorylation controlled by SRC [PMID 16027153, 16909109, 18083107, 20190765, 21037229, 21123455 and 18 more].